Apparent unidirectional fluxes of the LTP-mediated inter-organelle transport of lipids are indirectly coupled with metabolic reactions of lipids
Lipid transfer proteins rectify inter-organelle flux and accurately deliver lipids at membrane contact sites. Kentaro Hanada. J Lipid Res. 2018 Aug;59(8):1341-1366. PMC6071762, F5

Apparent unidirectional fluxes of the LTP-mediated inter-organelle transport of lipids are indirectly coupled with metabolic reactions of lipids. A: CERT-mediated ceramide/DAG exchange between the ER and Golgi apparatus at MCSs. In this model, CERT binds to the ER VAP (via the FFAT motif) and Golgi PI4P (via the PH domain), extracts newly synthesized ceramide from the ER membrane depending on its START domain, carries the ceramide molecule to the Golgi apparatus at ER-Golgi MCSs, and releases ceramide at the Golgi membrane. On its return, the empty START domain extracts DAG produced during the synthesis of SM and carries the DAG molecule to the ER membrane. DAG may be converted to other anabolic metabolites, such as PC and triacylglycerol. PC serves as a precursor of SM; however, the mechanisms by which PC is transported from the ER to the Golgi apparatus currently remain unclear. DAG produced in the Golgi apparatus may be converted to PC by Golgi-distributed CPT (). Cer, ceramide; PAP, PA phosphatase; DGAT, DAG acyltransferase; TAG, triacylglycerol. B: OSBP-mediated sterol/PI4P exchange between the ER and Golgi apparatus. In this scenario (), OSBP bound to two organelles transfers a sterol from the ER to the Golgi apparatus depending on the ORD. In turn, PI4P is transferred from the Golgi apparatus to the ER, and, upon its arrival, PI4P is dephosphorylated to PI by the ER-resident PI4P-phosphatase, Sac1. After being transported to the Golgi apparatus, presumably by a PITP [Nir2 may be at least partly responsible for the ER-to-Golgi transport of PI (, )], PI is converted to PI4P by a Golgi-localizing PI4K. During one cycle of sterol/PI4P exchange between the ER and Golgi membranes, one ATP molecule is consumed, which underlies the energetic basis to drive cholesterol transport against its concentration gradient. The type of PITP responsible for PI transport from the ER to the Golgi apparatus has not yet been identified. CDS, CDP-DAG synthase; PIS, PI synthase; PI4K, PI-4 kinase. C: Nir2-mediated PI/PA exchange between the ER and PM. In this scenario, Nir2 bound to two organelles transfers PI from the ER to the PM, depending on the PI-transfer domain (PITD). In turn, PA is transferred from the PM to the ER, and, upon its arrival, PA is reused for the synthesis of PI in the ER. After being transported to the PM, PI is further anabolized to PI4P and PI(4,5)P2. Yellow box, DAG-binding segment. D: ORP-mediated PS/PI4P exchange between the ER and PM. This scenario is analogous to that of the OSBP-mediated pathway. ORP5 has a TMD to reside in the ER and a PI(4,5)P2-preferential PH domain to bind to the PM.

Automatic matches of the figure's words to Homo sapiens gene names (unchecked): OSBP, PC, PCTP
